MNXR147324: cholesterol 7alpha-monooxygenase

Reaction: H(+) (MNXM1) + Cholesterol (MNXM726123) + O2 (MNXM735438) + NADPH (MNXM738702) = 7alpha-hydroxycholesterol (MNXM39189) + NADP(+) (MNXM5) + H2O (WATER)
Mass and charge balanced.
Compounds:
- H(+) (MNXM1; mnx:PROTON), H, charge 1, SMILES [H+]
- Cholesterol (MNXM726123; sabiorkM:1964), C27H46O, charge 0, SMILES CC(C)CCC[C@@H](C)[C@H]1CC[C@H]2[C@@H]3CC=C4C[C@@H](O)CC[C@]4(C)[C@H]3CC[C@]12C
- O2 (MNXM735438; chebi:15379), O2, charge 0, SMILES O=O
- NADPH (MNXM738702; chebi:57783), C21H26N7O17P3, charge -4, SMILES NC(=O)C1=CN([C@@H]2O[C@H](COP(=O)([O-])OP(=O)([O-])OC[C@H]3O[C@@H](N4C=NC5=C4N=CN=C5N)[C@H](OP(=O)([O-])[O-])[C@@H]3O)[C@@H](O)[C@H]2O)C=CC1
- 7alpha-hydroxycholesterol (MNXM39189; chebi:17500), C27H46O2, charge 0, SMILES CC(C)CCC[C@@H](C)[C@H]1CC[C@H]2[C@@H]3[C@H](O)C=C4C[C@@H](O)CC[C@]4(C)[C@H]3CC[C@]12C
- NADP(+) (MNXM5; chebi:58349), C21H25N7O17P3, charge -3, SMILES NC(=O)C1=CC=C[N+]([C@@H]2O[C@H](COP(=O)([O-])OP(=O)([O-])OC[C@H]3O[C@@H](N4C=NC5=C4N=CN=C5N)[C@H](OP(=O)([O-])[O-])[C@@H]3O)[C@@H](O)[C@H]2O)=C1
- H2O (WATER; mnx:WATER), H2O, charge 0, SMILES [H]O[H]
EC numbers: 1.14.14.23 (cholesterol 7alpha-monooxygenase)

The same reaction in each source database:
- SABIO-RK 1640: H+ + NADPH + O2 + Cholesterol = H2O + NADP+ + 7alpha-Hydroxycholesterol
